NRBF2
Type: protein
Organism: Homo sapiens
Identifier: Q96F24
Protein name: Nuclear receptor-binding factor 2

Curated causal relations that act on it:
1. MTOR (Serine/threonine-protein kinase mTOR) up-regulates the activity of NRBF2 by phosphorylation at Ser113 (AEDAEGQsPLSQKYS), Ser120 (SPLSQKYsPSTEKCL).
  Evidence (PMID 28059666; Homo sapiens, U2-OS cell): Human NRBF2 is phosphorylated by MTORC1 at S113 and S120. Upon nutrient starvation or MTORC1 inhibition, NRBF2 phosphorylation is diminished. Phosphorylated NRBF2 preferentially interacts with PIK3C3/PIK3R4. Suppression of NRBF2 phosphorylation by MTORC1 inhibition alters its binding preference from PIK3C3/PIK3R4 to ATG14/BECN1, leading to increased autophagic PtdIns3K complex assembly, as well as enhancement of ULK1 protein complex association.
2. mTORC1 (complex: MTOR, RPTOR, DEPTOR, AKT1S1, MLST8) up-regulates the activity of NRBF2 by phosphorylation at Ser113 (AEDAEGQsPLSQKYS), Ser120 (SPLSQKYsPSTEKCL).
  Evidence (PMID 28059666; Homo sapiens): Human NRBF2 is phosphorylated by MTORC1 at S113 and S120. Upon nutrient starvation or MTORC1 inhibition, NRBF2 phosphorylation is diminished. Phosphorylated NRBF2 preferentially interacts with PIK3C3/PIK3R4. Suppression of NRBF2 phosphorylation by MTORC1 inhibition alters its binding preference from PIK3C3/PIK3R4 to ATG14/BECN1, leading to increased autophagic PtdIns3K complex assembly, as well as enhancement of ULK1 protein complex association.